CellML model, repository biosimulations/biosimulations-physiome: Strieter_1992_NaK

Publication: PMID 10894785

This is the CellML description of the Weinstein 2000 quantitative model of AE1 (Cl/HCO3 exchanger)
renal ion transport kidney medullary collecting duct

Component concentrations
  values: V = -150 mV, Na_int = 10 mM, Na_ext = 0.001 mM, K_int = 0.001 mM, K_ext = 50 mM
  d(Na_int)/dtime = 1
Component fluxes
  values: J_NaK_max = 0.0108 umol per s per cm2